A drug group

## Class
Musculo-skeletal system agent
DG03232  Osteoporosis agent
DG01600  Bisphosphonate

The drug group described above: Alendronic acid
KEGG drug group DG00783

## Members
D07119  Alendronic acid (INN)
D00939  Alendronate sodium (USP); Alendronate sodium hydrate (JP18)  <JP/US>

## Comment
ATC code: M05BA04
